miR-29a as a regulator of tumor microenvironment
New Insights into the Role of miR-29a in Hepatocellular Carcinoma: Implications in Mechanisms and Theragnostics. Ya-Ling Yang, et al. J Pers Med. 2021 Mar;11(3):219. PMC8003318, F6

miR-29a as a regulator of tumor microenvironment. Graphic illustration of miR-29a signaling pathway on factors contributing to the corruption of tumor microenvironment. The PMID of references of interest are indicated above the corresponding genes. The PMID of references of interest are indicated above the corresponding genes.

Text mining of the figure suggests these Homo sapiens genes: LOXL2, STAT3, CLDN1, VEGFA, PDGFB, ROBO1, IFITM3, NDUFA13, IGF1R
